isorhamnetin 3-O-glucoside
Rattus norvegicus, Comparative Toxicogenomics Database, MeSH C432511

Interactions in context:
- isorhamnetin 3-O-glucoside inhibits the reaction [Sodium Selenite results in decreased activity of CAT protein] (PMID 20566334)
